Organism: Homo sapiens
Type: transporter
Location: Multi-pass membrane protein; Apical cell membrane
General function: Involved in urea transmembrane transporter activity
Specific function: Specialized low-affinity vasopressin-regulated urea transporter. Mediates rapid transepithelial urea transport across the inner medullary collecting duct and plays a major role in the urinary concentrating mechanism.
Domains: UT (PF03253)

Pathways
Amiloride Action Pathway (SMP00133); Bendroflumethiazide Action Pathway (SMP00090); Blue diaper syndrome (SMP00583); Bumetanide Action Pathway (SMP00088); Chlorothiazide Action Pathway (SMP00078); Chlorthalidone Action Pathway (SMP00122); Cyclothiazide Action Pathway (SMP00103); Cystinuria (SMP00723); Eplerenone Action Pathway (SMP00135); Ethacrynic Acid Action Pathway (SMP00097); Furosemide Action Pathway (SMP00115); Glucose Transporter Defect (SGLT2) (SMP00184); Hartnup Disorder (SMP00189); Hydrochlorothiazide Action Pathway (SMP00100); Hydroflumethiazide Action Pathway (SMP00108); Iminoglycinuria (SMP00193); Indapamide Action Pathway (SMP00110); Kidney Function (SMP00483); Lysinuric Protein Intolerance (SMP00197); Lysinuric protein intolerance (LPI) (SMP00585); Methyclothiazide Action Pathway (SMP00081); Metolazone Action Pathway (SMP00105); Polythiazide Action Pathway (SMP00080); Quinethazone Action Pathway (SMP00091); Spironolactone Action Pathway (SMP00134); Torsemide Action Pathway (SMP00118); Triamterene Action Pathway (SMP00132); Trichlormethiazide Action Pathway (SMP00121)

Associated metabolites
Urea (PMID 1320335)

Gene Ontology
Biological process: ammonium transmembrane transport
Cellular component: plasma membrane; apical plasma membrane; integral to membrane
Component: cell part; membrane part; intrinsic to membrane; integral to membrane
Function: transporter activity; transmembrane transporter activity; substrate-specific transmembrane transporter activity; amide transmembrane transporter activity; urea transmembrane transporter activity
Molecular function: urea transmembrane transporter activity; ammonium transmembrane transporter activity
Process: urea transport; amide transport; establishment of localization; transport

References
PMID 14702039, PMID 15489334, PMID 16177791, PMID 8647271, PMID 11502588, PMID 17702749

Protein: Urea transporter 2 (gene SLC14A2, UniProt Q15849, HMDBP02521, locus 18q12.1-q21.1); also called Solute carrier family 14 member 2, Urea transporter, kidney